A glycan

[Properties]
- Mass: 3537.2
- Composition: (Gal)4 (GlcNAc)6 (Man)3 (Neu5Ac)4

This glycan is (Gal)4 (GlcNAc)6 (Man)3 (Neu5Ac)4.
KEGG glycan G03715

[Cross-references]
- CCSD
- GlyTouCan: G09115OQ
- JCGGDB: JCGG-STR010388
